FERMT2
Organism: Homo sapiens
Identifier: Q96AC1
Protein name: Fermitin family homolog 2

Regulation collected from pathway and interaction resources:
SRC (Proto-oncogene tyrosine-protein kinase Src) activates FERMT2 [PhosphoSite, REACH, RLIMS-P, SIGNOR, Sparser, iPTMnet; PMID 26037143, 30248333, 32104508]
IKBKE (Inhibitor of nuclear factor kappa-B kinase subunit epsilon) acts on FERMT2 [PhosphoSite, REACH, Sparser; PMID 25646088, 32104508]
CCNB1+CDK1 complex inhibits FERMT2 [SIGNOR; PMID 35469017]
CUL9 (Cullin-9) inhibits FERMT2 [SIGNOR; PMID 35469017]
SMURF1 (E3 ubiquitin-protein ligase SMURF1) inhibits FERMT2 [SIGNOR; PMID 28408404]
AR (Androgen receptor) regulates transcription of FERMT2 [HTRIdb; PMID 20610535]
hsa-miR-138-5p targets the mRNA of FERMT2 [miRTarBase; PMID 26474967]
hsa-miR-200c targets the mRNA of FERMT2 [miRTarBase; PMID 33125708]
Phosphorylation at Ser159 by IKBKE [PhosphoSite, REACH, Sparser; PMID 32104508]
Phosphorylation at Ser175 by CDK1 [SIGNOR; PMID 35469017]; CCNB1 [SIGNOR; PMID 35469017]
Phosphorylation at Ser177 by CDK1 [SIGNOR; PMID 35469017]; CCNB1 [SIGNOR; PMID 35469017]
Phosphorylation at Ser180 by CDK1 [SIGNOR; PMID 35469017]; CCNB1 [SIGNOR; PMID 35469017]
Phosphorylation at Ser186 by CDK1 [SIGNOR; PMID 35469017]; CCNB1 [SIGNOR; PMID 35469017]
Phosphorylation at Tyr193 by SRC [PhosphoSite, REACH, RLIMS-P, SIGNOR, Sparser; PMID 26037143, 30248333, 32104508]
Binding partners, no direction known: ILK [BioGRID, HINT; PMID 29237230, 25086068]

Intercellular roles and location: intracellular, intracellular intercellular related, matrix adhesion, receptor